Bacteriohopanetetrol + UDP-N-acetyl-alpha-D-glucosamine <=> Bacteriohopanetetrol-acetylglucosamine + UDP
KEGG reaction R11115

Equation
Bacteriohopanetetrol + UDP-N-acetyl-alpha-D-glucosamine <=> Bacteriohopanetetrol-acetylglucosamine + UDP

Compounds
* UDP (C00015, C9H14N2O12P2)
* UDP-N-acetyl-alpha-D-glucosamine (C00043, C17H27N3O17P2)
* Bacteriohopanetetrol (C21119, C35H62O4)
* Bacteriohopanetetrol-acetylglucosamine (C21120, C43H75NO9)

Substrate-product pairs
* UDP / UDP-N-acetyl-alpha-D-glucosamine (RC00005)
